4-hydroxyphenylacetate degradation in an organism that the file does not name
Subsystem of Published model iMA945, a genome-scale metabolic model of an organism that the file does not name. It holds 1 reaction.
The model file names no subsystems; reactions are grouped by the subsystem or pathway that their identifiers have in BiGG, VMH, KEGG or MetaCyc, so a group may be only a fragment of its pathway.

1. 2-Hydroxyhepta-2,4-dienedioate hydrolyase (R04895)
   2hh24dd + h2o → 4h2kpm  (cytoplasm)